sulfate / thiosulfate / selenate / selenite ABC transporter CysAUWSbp

Organism: Escherichia coli K-12

Subunits
Sulfate-binding protein (sbp, UniProt P0AG78). Involved in transporter activity. This protein specifically binds sulfate and is involved in its transmembrane transport.
Sulfate transport system permease protein cysW (cysW, UniProt P0AEB0). Involved in transporter activity. Part of the ABC transporter complex cysAWTP (TC 3.A.1.6.1) involved in sulfate/thiosulfate import. Probably responsible for the translocation of the substrate across the membrane.
Sulfate transport system permease protein cysT (cysU, UniProt P16701). Involved in transporter activity. Part of the ABC transporter complex cysAWTP (TC 3.A.1.6.1) involved in sulfate/thiosulfate import. Probably responsible for the translocation of the substrate across the membrane.
Sulfate/thiosulfate import ATP-binding protein cysA (cysA, UniProt P16676), 2 copies, EC 3.6.3.25. Part of the ABC transporter complex CysAWTP involved in sulfate/thiosulfate import. Responsible for energy coupling to the transport system.

Transport
Adenosine triphosphate [Cytosol] + Water [Cytosol] + Sulfate [Periplasmic Space] => Adenosine diphosphate [Cytosol] + Phosphate [Cytosol] + Hydrogen Ion [Cytosol] + Sulfate [Cytosol]; enzyme in Inner Membrane
Thiosulfate [Periplasmic Space] + Adenosine triphosphate [Cytosol] + Water [Cytosol] => Thiosulfate [Cytosol] + Adenosine diphosphate [Cytosol] + Phosphate [Cytosol] + Hydrogen Ion [Cytosol]; enzyme in Inner Membrane